# CERS5
Type: protein
Organism: Homo sapiens
Identifier: Q8N5B7
Protein name: Ceramide synthase 5

Curated causal relations that act on it:
1. CSNK2A1 (Casein kinase II subunit alpha) up-regulates the activity of CERS5 by phosphorylation at Ser350 (KVSKDDRsDVESSSE), Ser355 (DRSDVESsSEEEDVT), Ser356 (RSDVESSsEEEDVTT), Ser354 (DDRSDVEsSSEEEDV).
  Evidence (PMID 26887952; Homo sapiens, HEK-293 cell): Most of the phosphorylated residues conformed to a consensus motif for phosphorylation by casein kinase 2 (CK2), and treatment of cells with the CK2-specific inhibitor CX-4945 lowered the phosphorylation levels of CERS2, -4, -5, and -6. Phosphorylation of CERS2 was especially important for its catalytic activity, acting mainly by increasing itsVmaxvalue.